CAZyme families acting on triglyceride

Family to substrate map curated by dbCAN from CAZy.

CE5: Triacylglycerol lipase (EC 3.1.1.3)